Endosulfan
Mus musculus, Comparative Toxicogenomics Database, MeSH D004726

Endosulfan results in increased expression of mRNA:
- Cyp11a1, Cyp17a1, Hmgcr, Hmgcs1, Hsd17b1, Hsd3b1, Star (PMID 30502743)
- Chek2, Cyp2c29, Cyp3a11, Gstm3, Sod1, Sod2 (PMID 22515965)
- Il1b, Il6, Nos2, Tnf (PMID 17261270)
- Cybb, Nox3, Ptgs2 (PMID 25199686)
- Cyp1a2, Cyp2b10, Cyp2e1 (PMID 29702342)
- Il2 (PMID 22591281)
- Tert (PMID 15832825)

Endosulfan results in increased expression of protein:
- Cebpb, Creb1, Fos, Jun, Ptgs2, Rela (PMID 25199686)
- Bcl2l1, Cyp3a11 (PMID 22515965)
- CYP3A4 (PMID 20361990)
- Gria1 (PMID 26143737)

Endosulfan results in decreased expression of mRNA:
- Cfh, Cr1l, Cr2 (PMID 23208437)
- Ar (PMID 25077688)
- Fmo1 (PMID 22515965)

Endosulfan analog results in increased expression of mRNA:
- Cyp1a2, Cyp2b10, Cyp2c29, Cyp2e1, Cyp3a11 (PMID 29702342)

Endosulfan results in increased phosphorylation of protein:
- Mapk1, Mapk3 (PMID 21278053)
- Akt1 (PMID 25199686)

Endosulfan results in decreased expression of protein:
- Bax (PMID 22515965)
- Cr2 (PMID 23208437)
- Esr1 (PMID 21278053)

Endosulfan results in increased activity of protein:
- Cat (PMID 30502743)
- CYP3A4 (PMID 20361990)
- Nfkb1 (PMID 17261270)

Endosulfan results in increased secretion of protein:
- Il1b, Il6, Tnf (PMID 17261270)

Endosulfan results in decreased activity of protein:
- Bche (PMID 24299906)
- Cat (PMID 29702342)

Endosulfan analog results in increased activity of protein:
- Cat (PMID 29702342)

Endosulfan binds to protein:
- Esr1 (PMID 19913605)

Endosulfan results in increased expression of:
- Lhb (PMID 25077688)

Endosulfan affects the expression of protein:
- Mapt (PMID 26143737)

Endosulfan results in increased degradation of protein:
- Nfkbia (PMID 17261270)

Interactions in context:
- Acetylcysteine inhibits the reaction [Endosulfan results in increased phosphorylation of AKT1 protein] (PMID 25199686)
- [alachlor co-treated with Captan co-treated with Diazinon co-treated with Endosulfan co-treated with mancozeb co-treated with Maneb] affects the phosphorylation of AKT1 protein (PMID 19883720)
- [alachlor co-treated with Captan co-treated with Diazinon co-treated with Endosulfan co-treated with mancozeb co-treated with Maneb] results in decreased expression of AKT1 protein (PMID 19883720)
- diphenyleneiodonium inhibits the reaction [Endosulfan results in increased phosphorylation of AKT1 protein] (PMID 25199686)
- Testosterone Propionate inhibits the reaction [Endosulfan results in decreased expression of AR mRNA] (PMID 25077688)
- [Atrazine co-treated with Chlorpyrifos co-treated with Endosulfan] results in increased expression of ATM mRNA (PMID 22515965)
- [Atrazine co-treated with Chlorpyrifos co-treated with Endosulfan] results in decreased expression of BAX protein (PMID 22515965)
- alpha-Tocopherol inhibits the reaction [Endosulfan results in decreased activity of BCHE protein] (PMID 24299906)
- [Atrazine co-treated with Chlorpyrifos co-treated with Endosulfan] results in increased expression of BCL2L1 protein (PMID 22515965)
- [Atrazine co-treated with Chlorpyrifos co-treated with Endosulfan] results in decreased expression of CASP1 mRNA (PMID 22515965)
- [alachlor co-treated with Captan co-treated with Diazinon co-treated with Endosulfan co-treated with mancozeb co-treated with Maneb] results in increased expression of CCND1 protein (PMID 19883720)
- diphenyleneiodonium inhibits the reaction [Endosulfan results in increased expression of CEBPB protein] (PMID 25199686)
- Testosterone Propionate inhibits the reaction [Endosulfan results in decreased expression of CR1L mRNA] (PMID 25242399)
- Vitamin E inhibits the reaction [Endosulfan results in decreased expression of CR1L mRNA] (PMID 23208437)
- Vitamin E inhibits the reaction [Endosulfan results in decreased expression of CR2 mRNA] (PMID 23208437)
- Vitamin E inhibits the reaction [Endosulfan results in decreased expression of CR2 protein] (PMID 23208437)
- diphenyleneiodonium inhibits the reaction [Endosulfan results in increased expression of CREB1 protein] (PMID 25199686)
- [Atrazine co-treated with Chlorpyrifos co-treated with Endosulfan] results in increased expression of CYP1A1 mRNA (PMID 22515965)
- [Atrazine co-treated with Chlorpyrifos co-treated with Endosulfan] results in increased expression of CYP2A5 mRNA (PMID 22515965)
- [Atrazine co-treated with Chlorpyrifos co-treated with Endosulfan] results in increased expression of CYP2B6 protein (PMID 22515965)
- [Endosulfan inhibits the reaction [androst-16-en-3-ol results in decreased activity of NR1I3 protein]] which results in increased expression of CYP2B6 mRNA (PMID 20361990)
- [Atrazine co-treated with Chlorpyrifos co-treated with Endosulfan] results in decreased expression of CYP2B9 mRNA (PMID 22515965)
- [Endosulfan co-treated with Atrazine co-treated with Chlorpyrifos] results in increased expression of CYP2C29 mRNA (PMID 22515965)
- [Atrazine co-treated with Chlorpyrifos co-treated with Endosulfan] results in increased expression of CYP3A11 mRNA (PMID 22515965)
- [Atrazine co-treated with Chlorpyrifos co-treated with Endosulfan] results in increased expression of CYP3A11 protein (PMID 22515965)
- NR1I2 affects the reaction [Endosulfan results in increased activity of CYP3A4 protein] (PMID 20361990)
- NR1I2 affects the reaction [Endosulfan results in increased expression of CYP3A4 protein] (PMID 20361990)
- Endosulfan inhibits the reaction [Estradiol binds to ESR1 protein] (PMID 21278053)
- Endosulfan inhibits the reaction [Estradiol binds to ESR2 protein] (PMID 21278053)
- diphenyleneiodonium inhibits the reaction [Endosulfan results in increased expression of FOS protein] (PMID 25199686)
- [Atrazine co-treated with Chlorpyrifos co-treated with Endosulfan] results in increased expression of GADD45A mRNA (PMID 22515965)
- [alachlor co-treated with Captan co-treated with Diazinon co-treated with Endosulfan co-treated with mancozeb co-treated with Maneb] affects the phosphorylation of GSK3B protein (PMID 19883720)
- [Atrazine co-treated with Chlorpyrifos co-treated with Endosulfan] results in increased expression of GSTM1 mRNA (PMID 22515965)
- [Atrazine co-treated with Chlorpyrifos co-treated with Endosulfan] results in increased expression of GSTM3 mRNA (PMID 22515965)
- [Endosulfan results in increased activity of NFKB1 protein] which results in increased expression of IL1B mRNA (PMID 17261270)
- [Endosulfan results in increased activity of NFKB1 protein] which results in increased expression of IL6 mRNA (PMID 17261270)
- Testosterone Propionate inhibits the reaction [Endosulfan results in increased expression of IL6 mRNA] (PMID 22591281)
- diphenyleneiodonium inhibits the reaction [Endosulfan results in increased expression of JUN protein] (PMID 25199686)
- Testosterone Propionate inhibits the reaction [Endosulfan results in increased expression of LHB] (PMID 25077688)
- Acetylcysteine inhibits the reaction [Endosulfan results in increased phosphorylation of MAPK1 protein] (PMID 25199686)
- diphenyleneiodonium inhibits the reaction [Endosulfan results in increased phosphorylation of MAPK1 protein] (PMID 25199686)
- Endosulfan inhibits the reaction [Estradiol results in increased phosphorylation of MAPK1 protein] (PMID 21278053)
- Acetylcysteine inhibits the reaction [Endosulfan results in increased phosphorylation of MAPK3 protein] (PMID 25199686)
- diphenyleneiodonium inhibits the reaction [Endosulfan results in increased phosphorylation of MAPK3 protein] (PMID 25199686)
- Endosulfan inhibits the reaction [Estradiol results in increased phosphorylation of MAPK3 protein] (PMID 21278053)
- [alachlor co-treated with Captan co-treated with Diazinon co-treated with Endosulfan co-treated with mancozeb co-treated with Maneb] results in increased expression of MYC protein (PMID 19883720)
- [Endosulfan results in increased activity of NFKB1 protein] which results in increased expression of NOS2 mRNA (PMID 17261270)
- [Endosulfan results in increased activity of NFKB1 protein] which results in increased expression of TNF mRNA (PMID 17261270)
- 3-(4-methylphenylsulfonyl)-2-propenenitrile inhibits the reaction [Endosulfan results in increased expression of NOS2 mRNA] (PMID 17261270)
- Endosulfan binds to and results in increased activity of NR1I2 protein (PMID 21115097, 33049310)
- 2-(2-amino-3-methoxyphenyl)-4H-1-benzopyran-4-one inhibits the reaction [Endosulfan results in increased expression of PTGS2 protein] (PMID 25199686)
- 2-(4-morpholinyl)-8-phenyl-4H-1-benzopyran-4-one inhibits the reaction [Endosulfan results in increased expression of PTGS2 protein] (PMID 25199686)
- Acetylcysteine inhibits the reaction [Endosulfan results in increased expression of PTGS2 mRNA] (PMID 25199686)
- Acetylcysteine inhibits the reaction [Endosulfan results in increased expression of PTGS2 protein] (PMID 25199686)
- diphenyleneiodonium inhibits the reaction [Endosulfan results in increased expression of PTGS2 mRNA] (PMID 25199686)
- diphenyleneiodonium inhibits the reaction [Endosulfan results in increased expression of PTGS2 protein] (PMID 25199686)
- pyrazolanthrone inhibits the reaction [Endosulfan results in increased expression of PTGS2 protein] (PMID 25199686)
- [alachlor co-treated with Captan co-treated with Diazinon co-treated with Endosulfan co-treated with mancozeb co-treated with Maneb] results in decreased expression of PTK2B protein modified form (PMID 19883720)
- diphenyleneiodonium inhibits the reaction [Endosulfan results in increased expression of RELA protein] (PMID 25199686)

Effects on cell and tissue processes:
- Endosulfan analog results in increased acetate biosynthetic process, in Liver (PMID 29702342)
- Endosulfan results in increased acetate biosynthetic process, in Liver (PMID 29702342)
- Endosulfan affects alanine metabolic process, in Serum (PMID 30502743)
- [Endosulfan affects alanine metabolic process] which results in decreased abundance of Alanine, in Serum (PMID 30502743)
- alpha-Tocopherol inhibits the reaction [Endosulfan results in increased alkaline phosphatase activity], in Serum (PMID 24299906)
- Endosulfan results in increased alkaline phosphatase activity, in Serum (PMID 24299906)
- Endosulfan affects amino-acid betaine metabolic process, in Testis (PMID 30502743)
- [Endosulfan affects amino-acid betaine metabolic process] which results in decreased abundance of Betaine, in Testis (PMID 30502743)
- Endosulfan affects amino acid biosynthetic process, in Liver (PMID 29702342)
- Endosulfan affects arginine metabolic process, in Serum (PMID 30502743)
- [Endosulfan affects arginine metabolic process] which results in increased abundance of Arginine, in Serum (PMID 30502743)
- Endosulfan affects asparagine metabolic process, in Serum (PMID 30502743)
- [Endosulfan affects asparagine metabolic process] which results in increased abundance of Asparagine, in Serum (PMID 30502743)
- Endosulfan affects aspartate metabolic process, in Serum (PMID 30502743)
- [Endosulfan affects aspartate metabolic process] which results in decreased abundance of Aspartic Acid, in Serum (PMID 30502743)
- Endosulfan analog results in increased choline biosynthetic process, in Liver (PMID 29702342)
- Endosulfan results in increased choline biosynthetic process, in Liver (PMID 29702342)
- Endosulfan analog results in decreased creatine biosynthetic process, in Liver (PMID 29702342)
- Endosulfan results in decreased creatine biosynthetic process, in Liver (PMID 29702342)
- Endosulfan affects formate metabolic process, in Testis (PMID 30502743)
- [Endosulfan affects formate metabolic process] which results in decreased abundance of formic acid, in Testis (PMID 30502743)
- Endosulfan analog results in decreased gluconeogenesis, in Liver (PMID 29702342)
- Endosulfan analog results in increased gluconeogenesis, in Kidney (PMID 29702342)
- Endosulfan results in decreased gluconeogenesis, in Liver (PMID 29702342)
- Endosulfan analog results in increased glutamate biosynthetic process, in Liver (PMID 29702342)
- Endosulfan results in increased glutamate biosynthetic process, in Liver (PMID 29702342)
- Endosulfan affects glutamate metabolic process, in Testis (PMID 30502743)
- Endosulfan affects glutamate metabolic process, in Serum (PMID 30502743)
- [Endosulfan affects glutamate metabolic process] which results in decreased abundance of Glutamic Acid, in Testis (PMID 30502743)
- [Endosulfan affects glutamate metabolic process] which results in decreased abundance of Glutamic Acid, in Serum (PMID 30502743)
- Endosulfan analog results in decreased glutamine biosynthetic process, in Liver (PMID 29702342)
- Endosulfan analog results in increased glutamine biosynthetic process, in Kidney (PMID 29702342)
- Endosulfan results in decreased glutamine biosynthetic process, in Liver (PMID 29702342)
- Endosulfan results in decreased glutamine biosynthetic process, in Kidney (PMID 29702342)
- Endosulfan affects glutamine metabolic process, in Serum (PMID 30502743)
- [Endosulfan affects glutamine metabolic process] which results in increased abundance of Glutamine, in Serum (PMID 30502743)
- Endosulfan analog results in decreased glutathione biosynthetic process, in Kidney (PMID 29702342)
- Endosulfan results in decreased glutathione biosynthetic process, in Liver (PMID 29702342)
- Endosulfan affects glycine metabolic process, in Testis (PMID 30502743)
- [Endosulfan affects glycine metabolic process] which results in increased abundance of Glycine, in Testis (PMID 30502743)
- Endosulfan analog results in increased hypoxanthine biosynthetic process, in Liver (PMID 29702342)
- Endosulfan results in increased hypoxanthine biosynthetic process, in Liver (PMID 29702342)
- Endosulfan affects inosine metabolic process, in Testis (PMID 30502743)
- [Endosulfan affects inosine metabolic process] which results in decreased abundance of Inosine, in Testis (PMID 30502743)
- Endosulfan analog results in increased isoleucine biosynthetic process, in Liver (PMID 29702342)
- Endosulfan results in increased isoleucine biosynthetic process, in Liver (PMID 29702342)
- Endosulfan affects isoleucine metabolic process, in Testis (PMID 30502743)
- [Endosulfan affects isoleucine metabolic process] which results in decreased abundance of Isoleucine, in Testis (PMID 30502743)
- Endosulfan analog results in decreased lactate biosynthetic process, in Liver (PMID 29702342)
- Endosulfan analog results in decreased lactate biosynthetic process, in Kidney (PMID 29702342)
- Endosulfan results in decreased lactate biosynthetic process, in Kidney (PMID 29702342)
- Endosulfan results in increased lactate dehydrogenase activity, in Testis (PMID 30502743)
- Endosulfan affects lactate metabolic process, in Testis (PMID 30502743)
- [Endosulfan affects lactate metabolic process] which results in decreased abundance of Lactic Acid, in Testis (PMID 30502743)
- Endosulfan affects leucine metabolic process, in Serum (PMID 30502743)
- [Endosulfan affects leucine metabolic process] which results in decreased abundance of Leucine, in Serum (PMID 30502743)
- alpha-Tocopherol inhibits the reaction [Endosulfan results in increased lipid catabolic process], in Liver (PMID 24299906)
- Endosulfan affects lipid catabolic process, in Testis (PMID 30502743)
- [Endosulfan affects lipid catabolic process] which results in increased abundance of Malondialdehyde, in Testis (PMID 30502743)
- Endosulfan analog results in increased lipid catabolic process, in Liver (PMID 29702342)
- Endosulfan analog results in increased lipid catabolic process, in Kidney (PMID 29702342)
- Endosulfan results in decreased lipid catabolic process, in Liver (PMID 29702342)
- Endosulfan results in increased lipid catabolic process, in Liver (PMID 24299906)
- Endosulfan results in increased lipid catabolic process, in Kidney (PMID 29702342)
- Endosulfan affects L-phenylalanine metabolic process, in Testis (PMID 30502743)
- [Endosulfan affects L-phenylalanine metabolic process] which results in decreased abundance of Phenylalanine, in Testis (PMID 30502743)
- Endosulfan analog results in increased lysine biosynthetic process, in Liver (PMID 29702342)
- Endosulfan results in increased lysine biosynthetic process, in Liver (PMID 29702342)
- Endosulfan affects lysine metabolic process, in Serum (PMID 30502743)
- [Endosulfan affects lysine metabolic process] which results in decreased abundance of Lysine, in Serum (PMID 30502743)
- Endosulfan analog results in increased methionine biosynthetic process, in Kidney (PMID 29702342)
- Endosulfan results in decreased methionine biosynthetic process, in Kidney (PMID 29702342)
- diphenyleneiodonium inhibits the reaction [Endosulfan results in increased NADPH dehydrogenase (quinone) activity], in Macrophages, Cell Line (PMID 25199686)
- Endosulfan results in increased NADPH dehydrogenase (quinone) activity, in Macrophages, Cell Line (PMID 25199686)
- Endosulfan affects progesterone metabolic process, in Serum (PMID 30502743)
- [Endosulfan affects progesterone metabolic process] which results in increased abundance of Progesterone, in Serum (PMID 30502743)
- Endosulfan affects proline metabolic process, in Serum (PMID 30502743)
- [Endosulfan affects proline metabolic process] which results in decreased abundance of Proline, in Serum (PMID 30502743)
- Endosulfan results in decreased pyruvate biosynthetic process, in Kidney (PMID 29702342)
- Acetylcysteine inhibits the reaction [Endosulfan results in increased reactive oxygen species metabolic process], in Macrophages, Cell Line (PMID 25199686)
- diphenyleneiodonium inhibits the reaction [Endosulfan results in increased reactive oxygen species metabolic process], in Macrophages, Cell Line (PMID 25199686)
- Endosulfan results in increased reactive oxygen species metabolic process, in Macrophages, Cell Line (PMID 25199686)
- Endosulfan affects serine family amino acid metabolic process, in Serum (PMID 30502743)
- [Endosulfan affects serine family amino acid metabolic process] which results in increased abundance of Serine, in Serum (PMID 30502743)
- Endosulfan results in decreased stem cell differentiation, in Embryo, Mammalian, Cell Line, Embryoid Bodies (PMID 32205227)
- Endosulfan affects succinate metabolic process, in Testis (PMID 30502743)
- [Endosulfan affects succinate metabolic process] which results in increased abundance of Succinic Acid, in Testis (PMID 30502743)
- Endosulfan analog results in increased succinate metabolic process, in Liver (PMID 29702342)
- Endosulfan results in increased succinate metabolic process, in Liver (PMID 29702342)
- alpha-Tocopherol inhibits the reaction [Endosulfan results in decreased superoxide dismutase activity], in Liver (PMID 24299906)
- Endosulfan analog results in decreased superoxide dismutase activity, in Liver (PMID 29702342)
- Endosulfan analog results in decreased superoxide dismutase activity, in Kidney (PMID 29702342)
- Endosulfan results in decreased superoxide dismutase activity, in Liver (PMID 24299906, 29702342)
- Endosulfan results in decreased superoxide dismutase activity, in Kidney (PMID 29702342)
- Endosulfan results in increased superoxide dismutase activity, in Testis (PMID 30502743)
- Endosulfan analog results in decreased taurine biosynthetic process, in Liver (PMID 29702342)
- Endosulfan results in decreased taurine biosynthetic process, in Liver (PMID 29702342)
- Endosulfan results in increased taurine biosynthetic process, in Kidney (PMID 29702342)
- Endosulfan affects testosterone biosynthetic process, in Serum (PMID 30502743)
- [Endosulfan affects testosterone biosynthetic process] which results in increased abundance of Testosterone, in Serum (PMID 30502743)
- Endosulfan affects threonine metabolic process, in Serum (PMID 30502743)
- [Endosulfan affects threonine metabolic process] which results in decreased abundance of Threonine, in Serum (PMID 30502743)
- Endosulfan affects tyrosine metabolic process, in Testis (PMID 30502743)
- [Endosulfan affects tyrosine metabolic process] which results in decreased abundance of Tyrosine, in Testis (PMID 30502743)
- Endosulfan results in increased uracil biosynthetic process, in Kidney (PMID 29702342)
- Endosulfan analog results in increased valine biosynthetic process, in Liver (PMID 29702342)
- Endosulfan results in increased valine biosynthetic process, in Liver (PMID 29702342)
